wnt lrp6 signalling

Organism: Homo sapiens
Source: BioCarta (as imported by the Pathway Interaction Database) wntlrp6pathway

Steps (the source gives no order; links and order are inferred where one step's product is used by another):

Step 1: Complex assembly
Reaction: LRP6 + FRIZZLED (FZD1) → LRP6/FRIZZLED
Where:
  LRP6/FRIZZLED = complex of LRP6, FRIZZLED (FZD1)
Leads to: step 2

Step 2: Complex assembly
Reaction: LRP6/FRIZZLED + Wnt8 [extracellular region] → Wnt8/LRP6/FRIZZLED
Where:
  Wnt8 = any of WNT8B, WNT8A
  Wnt8/LRP6/FRIZZLED = complex of LRP6, Wnt8, FRIZZLED (FZD1)

Step 3: Complex assembly
Reaction: DKK2 + LRP6 + KRM2 (KREMEN2) → DKK2/LRP6/KRM2
Where:
  DKK2/LRP6/KRM2 = complex of LRP6, KRM2 (KREMEN2), DKK2

Step 4: Complex assembly
Reaction: LRP6 + DKK1 + KRM2 (KREMEN2) → DKK1/LRP6/KRM2
Where:
  DKK1/LRP6/KRM2 = complex of LRP6, KRM2 (KREMEN2), DKK1

Members (7): DKK1, DKK2, FZD1, KREMEN2, LRP6, WNT8A, WNT8B